Reaction: Phosphatidate (MNXM1107826) + CoA (MNXM727276) = a 1-acyl-sn-glycero-3-phosphate (MNXM728506) + 2,3-Dehydroacyl-CoA (MNXM741124)
Not balanced or not checked.
Compounds:
- Phosphatidate (MNXM1107826; keggC:C00416), C5H7O8P*2, charge 0, SMILES [*]C(=O)OCC(COP(=O)(O)O)OC([*])=O
- CoA (MNXM727276; chebi:57287), C21H32N7O16P3S, charge -4, SMILES CC(C)(COP(=O)([O-])OP(=O)([O-])OC[C@H]1O[C@@H](N2C=NC3=C2N=CN=C3N)[C@H](O)[C@@H]1OP(=O)([O-])[O-])[C@@H](O)C(=O)NCCC(=O)NCCS
- a 1-acyl-sn-glycero-3-phosphate (MNXM728506; chebi:57970), C4H6O7P*, charge -2, SMILES [*]C(=O)OC[C@@H](O)COP(=O)([O-])[O-]
- 2,3-Dehydroacyl-CoA (MNXM741124; keggC:C00605), C24H37N7O17P3S*, charge 0, SMILES [*]/C=C/C(=O)SCCNC(=O)CCNC(=O)[C@H](O)C(C)(C)COP(=O)(O)OP(=O)(O)OC[C@H]1O[C@@H](N2C=NC3=C2N=CN=C3N)[C@H](O)[C@@H]1OP(=O)(O)O

The same reaction in each source database:
- KEGG: 2,3-Dehydroacyl-CoA + 1-Acyl-sn-glycerol 3-phosphate <=> CoA + Phosphatidate

Names: 2,3-dehydroacyl-CoA:1-acyl-sn-glycerol-3-phosphate 2-O-acyltransferase; 1-acylglycerol-3-phosphate O-acyltransferase
EC numbers: 2.3.1.51 (1-acylglycerol-3-phosphate O-acyltransferase)
Source identifiers: KEGG R02760
MetaNetX MNXR147798
